Cisd3 (MGI:MGI:101788)
Organism: Mus musculus
Type: Gene Ontology causal activity model

Other statements:
- Cisd3 (located in mitochondrion) [high throughput direct assay: PMID 18614015]